Curated chemical-gene interactions, Comparative Toxicogenomics Database
Organism: Oreochromis niloticus

The compound affects the activity of protein:
- CAT (PMID 16581305)

Compound: Silver (MeSH D012834)
